Diagrammatic representation of the biosynthetic pathway of labdane-type diterpenes and its reconstruction in yeast
Overcoming the plasticity of plant specialized metabolism for selective diterpene production in yeast. Codruta Ignea, et al. Sci Rep. 2017;7:8855. PMC5562805, F1

Diagrammatic representation of the biosynthetic pathway of labdane-type diterpenes and its reconstruction in yeast. Starting from the common precursor geranylgeranyl diphosphate (GGPP), different class II diTPSs synthesize copalyl diphosphate (CPP) or 8-hydroxy-copalyl diphosphate (8-OH-CPP). Miltiradiene synthase (MilS) can accept either CPP or 8-OH-CPP to produce miltiradiene or manoyl oxide, respectively (refs , ). Subsequently, the promiscuous enzyme, CYP76AH24, oxidizes miltiradiene, abietatriene, ferruginol and manoyl oxide, to synthesize the corresponding oxygenated molecules in position C-12 or C-11 (the biosynthetic pathways are described in details in the main text). Different CYPs perform additional oxidations to produce carnosic and/or pisiferic acid (CYP76AK6), or salviol (CYP71BE52). Arrows describe the fluxes through the yeast reconstructed pathway before (blue arrows) or after engineering (red arrows) for the specific production of pisiferic acid or salviol (Figure produced using ChemDraw Professional 15.1 and Microsoft Powerpoint).
